Overlapping RAS/MAPK and PIK3CA/AKT/mTOR signaling pathways and potential therapeutic targets
Integrated tumor and germline whole-exome sequencing identifies mutations in MAPK and PI3K pathway genes in an adolescent with rosette-forming glioneuronal tumor of the fourth ventricle. Frank Y. Lin, et al. Cold Spring Harb Mol Case Stud. 2016 Sep;2(5):a001057. PMC5002928, F3

Overlapping RAS/MAPK and PIK3CA/AKT/mTOR signaling pathways and potential therapeutic targets. Pathogenic variants identified in this patient are FGFR1, PTPN11, and PIK3CA. FGFR, fibroblast growth factor receptor; FGF, fibroblast growth factor; PI3K, phosphoinositide-3 kinase; mTOR, mammalian target of rapamycin; NF1, neurofibromatosis type 1; BRAF, B-Raf proto-oncogene, serine/threonine kinase; MEK, mitogen-activated protein kinase/ERK kinase; ERK, extracellular-signal-regulated kinase.

Automatic matches of the figure's words to Homo sapiens gene names (unchecked): 100187907, SOS1, GRB2, NF1, BRAF, MTOR, TSC2, TSC1
